Organism: Mycobacterium bovis (strain BCG / Tokyo 172 / ATCC 35737 / TMC 1019)

Sub-pathway: D-glyceraldehyde 3-phosphate and beta-D-fructose 6-phosphate from D-ribose 5-phosphate and D-xylulose 5-phosphate (non-oxidative stage)
Step 2 of 3: Transaldolase, gene tal (JTY_1484), UniProt C1AN93, EC 2.2.1.2
  D-sedoheptulose 7-phosphate + D-glyceraldehyde 3-phosphate = D-erythrose 4-phosphate + beta-D-fructose 6-phosphate [RHEA:17053]
  Location: Cytoplasm
  Evidence for the pathway: by sequence model

Pathway: pentose phosphate pathway (carbohydrate degradation) in Mycobacterium bovis (strain BCG / Tokyo 172 / ATCC 35737 / TMC 1019).
